A compound

## Properties
* Formula: C8H16N5O3R

## Reactions
* ATP + L-Arginine + L-Amino acid <=> ADP + Orthophosphate + this compound (R11085, EC 6.3.2.48)

Name of this compound: L-Arginyl-L-amino acid
KEGG compound C21099

## Comment
* Generic compound in reaction hierarchy

## Cross-references
* PubChem: 310920480
